EF-hand domain-containing protein D1 (gene EFHD1, UniProt Q17QM6, BMDBP02801)

Organism: Bos taurus
Type: enzyme
General function: Involved in calcium ion binding
Specific function: Acts as a calcium sensor for mitochondrial flash (mitoflash) activation, an event characterized by stochastic bursts of superoxide production (By similarity). May play a role in neuronal differentiation (By similarity).

Associated metabolites
Calcium